alpha-N-acetylneuraminyl-2,3-beta-galactosyl-1,3-N-acetylgalactosaminide 6-alpha-sialyltransferase
Rhea reaction RHEA:53896

Enzyme classification: EC 2.4.3.7, alpha-N-acetylneuraminyl-2,3-beta-galactosyl-1,3-N-acetylgalactosaminide 6-alpha-sialyltransferase
Equation: an alpha-Neu5Ac-(2->3)-beta-D-Gal-(1->3)-D-GlcNAc derivative + CMP-N-acetyl-beta-neuraminate = an alpha-Neu5Ac-(2->3)-beta-D-Gal-(1->3)-[alpha-Neu5Ac-(2->6)]-D-GlcNAc derivative + CMP + H(+)
Participants:
- an alpha-Neu5Ac-(2->3)-beta-D-Gal-(1->3)-D-GlcNAc derivative [N-acetyl-α-neuraminyl-(2→3)-β-D-galactosyl-(1→3)-N-acetyl-D-glucosaminide(1−)]: CHEBI:146021; formula C25H40N2O19R, charge -1; SMILES *OC1O[C@H](CO)[C@@H](O)[C@H](O[C@@H]2O[C@H](CO)[C@H](O)[C@H](O[C@]3(C(=O)[O-])C[C@H](O)[C@@H](NC(C)=O)[C@H]([C@H](O)[C@H](O)CO)O3)[C@H]2O)[C@H]1NC(C)=O
- CMP-N-acetyl-beta-neuraminate [CMP-N-acetyl-β-neuraminate(2−)]: CHEBI:57812; formula C20H29N4O16P, charge -2; SMILES CC(=O)N[C@H]1[C@H]([C@H](O)[C@H](O)CO)O[C@](OP(=O)([O-])OC[C@H]2O[C@@H](n3ccc(N)nc3=O)[C@H](O)[C@@H]2O)(C(=O)[O-])C[C@@H]1O
- an alpha-Neu5Ac-(2->3)-beta-D-Gal-(1->3)-[alpha-Neu5Ac-(2->6)]-D-GlcNAc derivative [N-acetyl-α-neuraminosyl-(2→3)-β-D-galactosyl-(1→3)-[N-acetyl-α-neuraminosyl-(2→6)]-N-acetyl-D-glucosaminide(2−)]: CHEBI:149714; formula C36H56N3O27R, charge -2; SMILES *OC1O[C@H](CO[C@]2(C(=O)[O-])C[C@H](O)[C@@H](NC(C)=O)[C@H]([C@H](O)[C@H](O)CO)O2)[C@@H](O)[C@H](O[C@@H]2O[C@H](CO)[C@H](O)[C@H](O[C@]3(C(=O)[O-])C[C@H](O)[C@@H](NC(C)=O)[C@H]([C@H](O)[C@H](O)CO)O3)[C@H]2O)[C@H]1NC(C)=O
- CMP [cytidine 5'-monophosphate(2−)]: CHEBI:60377; formula C9H12N3O8P, charge -2; SMILES Nc1ccn([C@@H]2O[C@H](COP(=O)([O-])[O-])[C@@H](O)[C@H]2O)c(=O)n1
- H(+) [hydron]: CHEBI:15378; formula H, charge 1; SMILES [H+]
Reaction SMILES (left to right): *OC1O[C@H](CO)[C@@H](O)[C@H](O[C@@H]2O[C@H](CO)[C@H](O)[C@H](O[C@]3(C(=O)[O-])C[C@H](O)[C@@H](NC(C)=O)[C@]([H])([C@H](O)[C@H](O)CO)O3)[C@H]2O)[C@H]1NC(C)=O.[H][C@@]1([C@H](O)[C@H](O)CO)O[C@](OP(=O)([O-])OC[C@H]2O[C@@H](N3C=CC(N)=NC3=O)[C@H](O)[C@@H]2O)(C(=O)[O-])C[C@H](O)[C@H]1NC(C)=O>>*OC1O[C@H](CO[C@]2(C(=O)[O-])C[C@H](O)[C@@H](NC(C)=O)[C@]([H])([C@H](O)[C@H](O)CO)O2)[C@@H](O)[C@H](O[C@@H]2O[C@H](CO)[C@H](O)[C@H](O[C@]3(C(=O)[O-])C[C@H](O)[C@@H](NC(C)=O)[C@]([H])([C@H](O)[C@H](O)CO)O3)[C@H]2O)[C@H]1NC(C)=O.NC1=NC(=O)N([C@@H]2O[C@H](COP(=O)([O-])[O-])[C@@H](O)[C@H]2O)C=C1.[H+]
Status: approved, chemically balanced.
Gene Ontology function: GO:0047290 alpha-N-acetylneuraminyl-2,3-beta-galactosyl-1,3-N-acetyl-galactosaminide 6-alpha-sialyltransferase activity
Cross-references: MetaCyc 2.4.99.7-RXN; KEGG R04635
General form of 5 reaction(s):
- a ganglioside GM1b + CMP-N-acetyl-beta-neuraminate = a ganglioside GD1alpha + CMP + H(+) (RHEA:48316)
- a globoside MSGG + CMP-N-acetyl-beta-neuraminate = a globoside DSGG + CMP + H(+) (RHEA:56088)
- 3-O-[alpha-Neu5Ac-(2->3)-beta-D-Gal-(1->3)-alpha-D-GalNAc]-L-Ser-[protein] + CMP-N-acetyl-beta-neuraminate = a 3-O-{alpha-Neu5Ac-(2->3)-beta-D-Gal-(1->3)-[alpha-Neu5Ac-(2->6)]-alpha-D-GalNAc}-L-seryl-[protein] + CMP + H(+) (RHEA:65280)
- 3-O-[alpha-Neu5Ac-(2->3)-beta-D-Gal-(1->3)-alpha-D-GalNAc]-L-Thr-[protein] + CMP-N-acetyl-beta-neuraminate = a 3-O-{alpha-Neu5Ac-(2->3)-beta-D-Gal-(1->3)-[alpha-Neu5Ac-(2->6)]-alpha-D-GalNAc}-L-threonyl-[protein] + CMP + H(+) (RHEA:65284)
- N-acetyl-alpha-neuraminosyl-(2->3)-beta-D-galactosyl-(1->3)-N-acetyl-D-galactosamine + CMP-N-acetyl-beta-neuraminate = N-acetyl-alpha-neuraminosyl-(2->3)-beta-D-galactosyl-(1->3)-[N-acetyl-alpha-neuraminosyl-(2->6)]-N-acetyl-D-galactosamine + CMP + H(+) (RHEA:65288)

Enzymes curated in Swiss-Prot (5 proteins, 3 organisms):
- Homo sapiens (Human): ST6GALNAC3, Alpha-N-acetylgalactosaminide alpha-2,6-sialyltransferase 3 (Q8NDV1; physiological direction left-to-right; experimental; PMID:16169874, PMID:17123352); ST6GALNAC4, Alpha-N-acetyl-neuraminyl-2,3-beta-galactosyl-1,3-N-acetyl-galactosaminide alpha-2,6-sialyltransferase (Q9H4F1; by similarity)
- Mus musculus (Mouse): St6galnac4, Alpha-N-acetyl-neuraminyl-2,3-beta-galactosyl-1,3-N-acetyl-galactosaminide alpha-2,6-sialyltransferase (Q9R2B6; physiological direction left-to-right; experimental; PMID:10207017, PMID:10601645); St6galnac3, Alpha-N-acetylgalactosaminide alpha-2,6-sialyltransferase 3 (Q9WUV2; physiological direction left-to-right; experimental; PMID:10207017)
- Rattus norvegicus (Rat): St6galnac3, Alpha-N-acetylgalactosaminide alpha-2,6-sialyltransferase 3 (Q64686; physiological direction left-to-right; experimental; PMID:8631773)

Literature: PMID:17123352, PMID:10207017, PMID:16169874, PMID:6190802
